Organism: Mus musculus
Source: CORUM
Purification: x-ray crystallography
Reference: PMID 26483544

Subunits (2):
- Mmachc (methylmalonic aciduria cblC type, with homocystinuria): Methylmalonic aciduria and homocystinuria type C protein homolog
- Mmadhc (methylmalonic aciduria (cobalamin deficiency) cblD type, with homocystinuria): Methylmalonic aciduria and homocystinuria type D homolog, mitochondrial

Complex: MMACHC-MMADHC complex
MMADHC binds to vitamin B12-laden MMACHC, but only post-vitamin B12 processing.
Functions: cobalamin binding; cobalamin transport; cobalamin transporter activity
Disease: Mutations in the gene MMACHC are the most common cause of Cbl metabolic disorders, resulting in homocysteinuria combined with methylmamlonic aciduria. Mutations in the gene MMADHC, by contrast, uniquely cause any of the three phenotypes: homocysteinuria or methylmalonic aciduria or a combination of both.
